copper methionate
Sus scrofa, Comparative Toxicogenomics Database, MeSH C042079

Copper methionate results in increased expression of mRNA:
- GHRH (PMID 21110139)

Copper methionate results in decreased expression of mRNA:
- SST (PMID 21110139)

Copper methionate results in decreased expression of protein:
- SST (PMID 21110139)
